acyl-[acyl-carrier protein] thioesterase pathway

Organisms with evidence: Arabidopsis thaliana col
Source: MetaCyc

Identifier: PWY-5142
Synonyms: acyl-ACP thioesterase pathway; acyl-[acp] thioesterase pathway
Pathway class: Fatty Acid and Lipid Biosynthesis
Linked pathways: a fatty acid -> long-chain fatty acid activation
Expected taxonomic range: Eukaryota; Bacteria; Archaea
References: PMID 12061798, 11337402

Summary:
Acyl-ACP thioesterase releases free fatty acids from Acyl-ACPs, synthesized from de novo fatty acid biosynthesis (see fatty acid elongation -- saturated). The reaction terminates fatty acid biosynthesis. In plants, fatty acid biosynthesis occurs in the plastid and thus requires plastid-localized acyl-ACP thioesterases. The main products of acyl-ACP thioesterase are oleate (C18:0) and to a lesser extent palmitate (C16:0) in the vegetative tissues of all plants. The released free fatty acids are re-esterified to coenzyme A in the plastid envelope and exported out of plastid.

There are two isoforms of acyl-ACP thioesterase, FatA and FatB. Substrate specificity of these isoforms determines the chain length and level of saturated fatty acids in plants. The highest activity of FatA is with C18:1-ACP. FatA has very low activities towards other acyl-ACPs when compared with C18:1-ACP. FatB has highest activity with C16:0-ACP. It also has significant high activity with C18:1-ACP, followed by C18:0-ACP and C16:1-ACP. Kinetics studies of FatA and FatB indicate that their substrate specificities with different acyl-ACPs came from the Kcat values, rather than from Km. Km values of the two isoforms with different substrates are similar, in the micromolar order. Domain swapping of FatA and FatB indicates the N-terminus of the isoforms determines their substrate specificities [PMID 12061798]. For those plants which predominantly accumulate medium-chain length saturated fatty acids in seeds, they evolved with specialized FatB and/or FatA thioesterases [PMID 11337402]. For example, laurate (12:0) is the predominant seed oil in coconut. Correspondingly, the medium-chain specific acyl-ACP thioesterase activity was detected in coconut seeds.

Reactions in order:
1. a fatty acyl-[acyl-carrier protein] + H2O => a fatty acid + a soluble [acyl-carrier protein] + H+ (EC 3.1.2.14; RXN-7902)
   enzyme: acyl-[acp] thioesterase [Arabidopsis thaliana], encoded by FatB (At1g08510), FatA (At3g25110); located in plastid

Genes (2): FatB, FatA
